The function of cancer-shed gangliosides in macrophage phenotype: involvement with angiogenesis
The function of cancer-shed gangliosides in macrophage phenotype: involvement with angiogenesis. Tae-Wook Chung, et al. Oncotarget. 2017 Jan 17;8(3):4436-4448. PMC5354844, F5

Tumor-shed gangliosides, especially GM1, regulates macrophage phenotype by activating CD206/γc complexes and the JAK3/STAT6 signaling pathway. Activated TAMs increase the expression of arginase-1, a typical marker of M2 phenotype, and production of MCP-1. Enhanced secretion of MCP-1 by GM1-stimulated macrophages induces in vitro and in vivo angiogenesis through ligation with MCP-1 receptor, CCR2, expressed in vascular endothelial cells.

Text mining of the figure suggests these Homo sapiens genes: JAK3, ARG1, STAT6, TAM, CCR2
